MNXR150761: S-adenosyl-L-methionine:squalene C-methyltransferase

Reaction: S-adenosyl-L-homocysteine + H(+) + 3-methyl-1,2-didehydro-2,3-dihydrosqualene = S-adenosyl-L-methionine + squalene
Mass and charge balanced.
EC numbers: 2.1.1.262 (squalene methyltransferase)

The same reaction in each source database:
- KEGG R10167 (S-adenosyl-L-methionine:squalene C-methyltransferase): S-Adenosyl-L-methionine + Squalene <=> S-Adenosyl-L-homocysteine + 3-Methyl-1,2-didehydro-2,3-dihydrosqualene
- Rhea 34647: squalene + S-adenosyl-L-methionine = 3-methyl-1,2-didehydro-2,3-dihydrosqualene + S-adenosyl-L-homocysteine + H(+)
- ModelSEED rxn40055 (S-adenosyl-L-methionine:squalene C-methyltransferase): S-Adenosyl-L-methionine + Supraene = S-Adenosyl-homocysteine + H+ + 3-Methyl-1,2-didehydro-2,3-dihydrosqualene
